HEATR6 (Homo sapiens): relations recorded in Comparative Toxicogenomics Database
Pathway Commons computed the links between genes from records about chemicals. Many just mean that two genes share a chemical or a treatment in the cited papers.

HEATR6 has its state changed by AQP7 [PMID 11972053, 32406909]; AQP9 [PMID 11972053, 19341753, 32406909]; AS3MT [PMID 28537708, 32406909]; CTSL [PMID 23968587, 32406909]; GSTO1 [PMID 16930657, 32406909]; OGA; PNP [PMID 12928150, 19248796, 32406909]; SLCO1B1 [PMID 16479312, 32406909].
HEATR6 is affected by (-)-epigallocatechin 3-gallate [PMID 22079256]; CGP 52608 [PMID 28238834]; FR900359 [PMID 37730182]; Lactic Acid [PMID 30851411]; N(alpha)-methyl-L-tryptophan [PMID 31054353]; acrylamide [PMID 32763439]; aflatoxin B1 [PMID 27153756]; aristolochic acid A [PMID 33212167]; arsenite(3-) [PMID 32406909]; benzo[a]pyrene [PMID 27901495]; benzo[a]pyrene diol epoxide I [PMID 20382639]; caffeine [PMID 35688186]; copper(II) sulfate [PMID 19549813]; coumarin [PMID 35688186]; cyclosporin A [PMID 25562108]; doxorubicin [PMID 29803840]; enzyme inhibitor [PMID 23301498]; genistein [PMID 20884965]; paracetamol [PMID 22230336]; potassium chromate [PMID 22079256]; potassium dichromate [PMID 23718831]; quercetin [PMID 35688186]; ribonucleotide; urethane [PMID 28818685]; valproic acid [PMID 23179753, 25979313].
HEATR6 is in a complex with G3BP1; RORA.